Urinary Polyamines: A Pilot Study on Their Roles as Prostate Cancer Detection Biomarkers
Urinary Polyamines: A Pilot Study on Their Roles as Prostate Cancer Detection Biomarkers. Tik-Hung Tsoi, et al. PLoS One. 2016;11(9):e0162217. PMC5012650, F4

. Polyamine metabolic pathway (focusing on Put, Spd and Spm only).
